# Gentisein
KEGG compound C10065
Also called: 1,3,7-Trihydroxyxanthone

Properties
* Formula: C13H8O5
* Exact mass: 244.0372
* Mol weight: 244.20

Classification
* Lipids > PK  Polyketides > PK13 Aromatic polyketides > PK1306 Dibenzofurans, griseofulvins, dibenzopyrans and xanthones
* Phytochemical compounds > Polyketides > Pyrones > Xanthenes

Cross-references
* CAS: 529-49-7
* PubChem: 12251
* ChEBI: 5323
* KNApSAcK: C00002953
* NIKKAJI: J11.878H
